Pathway figure: Models for the trafficking and regulation of prenylated proteins
Paper: Recent Advances in Protein Prenyltransferases: Substrate Identification, Regulation, and Disease Interventions. Elaina A. Zverina, et al. Curr Opin Chem Biol. ;16(5-6):544-552. PMC3518607, F2

Caption: Models for the trafficking and regulation of prenylated proteins. The farnesyl group is depicted here to represent prenylation. A) The prenylation of a Caax-containing protein is catalyzed by FTase or GGTase-I in the cytsosol. Next it is trafficked to the ER where it is proteoylzed by a CaaX protease such as Rce1 and carboxymethylated by isoprenylcysteine methyltransferase (ICMT). If the protein contains another cysteine near the C-terminus, a protein acyltransferase (PAT) can catalyze the palmitoylation of the protein at the Golgi. Then, the modified protein is trafficked to the plasma membrane. A protein acylthioesterase (APT) can catalyze the removal of the palmitoyl group, allowing for regulation of proteins between different cellular compartments. B) The SmgGDS-607 isoform and possibly a GEF-like protein may interact with an unmodified CaaX protein containing a polybasic region (PBR), promote GDP/GTP exchange, and allow the CaaX protein to enter the prenylation pathway. Once prenylated by GGTase-I or FTase, SmgGDS-558 may facilitate the release of the protein from the prenyltransferase and/or traffic the protein to the ER where it is subsequently proteolyzed and methylated. SmgGDS-558 may also transport the fully processed prenylated protein to and from the plasma membrane.
